RPL23AP61 (Homo sapiens): relations recorded in Comparative Toxicogenomics Database

RPL23AP61 is affected by chloropicrin [PMID 26352163].